LKB1-AMPK signalling pathway
Glucose starvation induces LKB1-AMPK-mediated MMP-9 expression in cancer cells. Hitoshi Endo, et al. Sci Rep. 2018;8:10122. PMC6031623, F7

A schematic representation of the hypothetical model proposed by us outlining the role of the LKB1-AMPK signalling pathway in activating metabolic stress-mediated MMP-9 expression during cancer progression. The schematic shows that the LKB1-AMPK signalling pathway induces the expression of MMP-9 through an integrated network of signals. Metabolic stresses such as glucose starvation initiate LKB1-AMPK signalling via the generation of controlled levels of ROS, to eventually affect a host of different intracellular functions such as energy metabolism, autophagy, oxidative stress response, and cellular motility to establish metabolic adaptation and cancer progression.

Text mining of the figure suggests these Homo sapiens genes: DECR1, KEAP1, GABPA, NFE2L2, MMP9, ATP8A2
